# 2-Aminoestra-1,3,5(10)-triene-3,17beta-diol
KEGG compound C15006
Also called: 2-Aminoestradiol

Properties:
* Formula: C18H25NO2
* Exact mass: 287.1885
* Mol weight: 287.3966

Cross-references:
* PubChem: 17396003
* ChEBI: 79529
* NIKKAJI: J893.838E
